Rps2: innate immunity interactions
Curated in InnateDB. Organism: Mus musculus.

- Eed physically associates with Rps2 (physical association). coimmunoprecipitation, stem cell, embryo, PMID 24457600